Reaction: diphosphate + H(+) + AMP = dGTP + H2O
Mass and charge balanced.
Compounds:
- diphosphate (MNXM11; chebi:33019), HO7P2, charge -3, SMILES [H]OP(=O)([O-])OP(=O)([O-])[O-]
- H(+) (MNXM1; mnx:PROTON), H, charge 1, SMILES [H+]
- AMP (MNXM728294; chebi:456215), C10H12N5O7P, charge -2, SMILES NC1=NC=NC2=C1N=CN2[C@@H]1O[C@H](COP(=O)([O-])[O-])[C@@H](O)[C@H]1O
- dGTP (MNXM344; chebi:61429), C10H12N5O13P3, charge -4, SMILES NC1=NC2=C(N=CN2[C@H]2C[C@H](O)[C@@H](COP(=O)([O-])OP(=O)([O-])OP(=O)([O-])[O-])O2)C(=O)N1
- H2O (WATER; mnx:WATER), H2O, charge 0, SMILES [H]O[H]

The same reaction in each source database:
- ModelSEED: H2O + dGTP = PPi + AMP + 2 H+

Names: Nucleoside-triphosphate diphosphatase; 3.6.1.19-RXN.c.chlamyexp.AMP_DGTP; NTP diphosphatase; NTP pyrophosphatase; NTP pyrophosphohydrolase; Nucleoside-triphosphate pyrophosphatase; nucleoside-triphosphate pyrophosphohydrolase
EC numbers: 3.6.1.19 (Transferred entry: 3.6.1.9)
Source identifiers: ModelSEED rxn38853
MetaNetX MNXR182563
